Organism: Homo sapiens
Source: DisGeNet, disease

Members (23):
1. ADAMTSL2, BCL2, CHST3, COL11A1, COL11A2, COL2A1, COL9A1, COL9A2, COL9A3, COMP, DLL3, EIF2AK3, FLNA, FLT1, GLB1, HSPG2, KDR, MATN3, SLC26A2, SOST, TRAPPC2, TRPV4, VEGFA

Category: Multiple Epiphyseal Dysplasia